Valine, leucine and isoleucine degradation (pathway)

ModelSEED model template for mycobacteria. Each reaction is followed by the functional roles that bring it into a model.

H2O + NAD + L-Leucine <=> NADH + NH3 + H+ + 4MOP (rxn00804; conditional)
  requires: Leucine dehydrogenase (EC 1.4.1.9)
TPP + H+ + 4MOP => CO2 + 3-Methyl-1-hydroxybutyl-TPP (rxn07432; conditional)
  requires: Branched-chain alpha-keto acid dehydrogenase, E1 component, beta subunit (EC 1.2.4.4) AND Branched-chain alpha-keto acid dehydrogenase, E1 component, alpha subunit (EC 1.2.4.4)
Lipoamide + 3-Methyl-1-hydroxybutyl-TPP <=> TPP + H+ + S-(3-Methylbutanoyl)-dihydrolipoamide-E (rxn07433; conditional)
  requires: Branched-chain alpha-keto acid dehydrogenase, E1 component, beta subunit (EC 1.2.4.4) AND Branched-chain alpha-keto acid dehydrogenase, E1 component, alpha subunit (EC 1.2.4.4)
TPP + H+ + 3-Methyl-2-oxobutanoate => CO2 + 2-Methyl-1-hydroxypropyl-TPP (rxn07430; conditional)
  requires: Branched-chain alpha-keto acid dehydrogenase, E1 component, beta subunit (EC 1.2.4.4) AND Branched-chain alpha-keto acid dehydrogenase, E1 component, alpha subunit (EC 1.2.4.4)
Lipoamide + 2-Methyl-1-hydroxypropyl-TPP <=> TPP + S-(2-Methylpropionyl)-dihydrolipoamide (rxn07431; conditional)
  requires: Branched-chain alpha-keto acid dehydrogenase, E1 component, beta subunit (EC 1.2.4.4) AND Branched-chain alpha-keto acid dehydrogenase, E1 component, alpha subunit (EC 1.2.4.4)
TPP + H+ + 3MOP => CO2 + 2-Methyl-1-hydroxybutyl-TPP (rxn07434; conditional)
  requires: Branched-chain alpha-keto acid dehydrogenase, E1 component, beta subunit (EC 1.2.4.4) AND Branched-chain alpha-keto acid dehydrogenase, E1 component, alpha subunit (EC 1.2.4.4)
Lipoamide + 2-Methyl-1-hydroxybutyl-TPP <=> TPP + H+ + S-(2-Methylbutanoyl)-dihydrolipoamide-E (rxn07435; conditional)
  requires: Branched-chain alpha-keto acid dehydrogenase, E1 component, beta subunit (EC 1.2.4.4) AND Branched-chain alpha-keto acid dehydrogenase, E1 component, alpha subunit (EC 1.2.4.4)
2-Oxoglutarate + L-Leucine <=> L-Glutamate + 4MOP (rxn00806; conditional)
  requires: Branched-chain amino acid aminotransferase (EC 2.6.1.42)
2-Oxoglutarate + L-Valine <=> L-Glutamate + 3-Methyl-2-oxobutanoate (rxn00903; conditional)
  requires: Branched-chain amino acid aminotransferase (EC 2.6.1.42)
H2O + NAD + L-Valine <=> NADH + NH3 + H+ + 3-Methyl-2-oxobutanoate (rxn01045; conditional)
  requires: Leucine dehydrogenase (EC 1.4.1.9)
L-Leucine <=> L-beta-Leucine (rxn00807; conditional)
H2O + NAD + L-beta-Leucine <=> NADH + NH3 + H+ + beta-Ketoisocaproate (rxn02783; conditional)
H2O + O2 + L-Isoleucine <=> NH3 + H2O2 + 3MOP (rxn01574; conditional)
2-Oxoglutarate + L-Isoleucine <=> L-Glutamate + 3MOP (rxn01575; conditional)
  requires: Branched-chain amino acid aminotransferase (EC 2.6.1.42)
2-Oxoglutarate + L-3-Amino-isobutyrate <=> L-Glutamate + 3-Oxo-2-methylpropanoate (rxn02926; conditional)
H2O + NAD + 3-Oxo-2-methylpropanoate <=> NADH + 2 H+ + Methylmalonate (rxn02729; conditional)
Dihydrolipoamide + Isobutyryl-CoA <=> CoA + S-(2-Methylpropionyl)-dihydrolipoamide (rxn01925; conditional)
  requires: Dihydrolipoamide acyltransferase component of branched-chain alpha-keto acid dehydrogenase complex (EC 2.3.1.168) OR Lipoamide acyltransferase component of branched-chain alpha-keto acid dehydrogenase complex (EC 2.3.1.-)
3-Hydroxyisovaleryl-CoA <=> H2O + Dimethylacryloyl-CoA (rxn02888; conditional)
FADH2 + Dimethylacryloyl-CoA => FAD + Isovaleryl-CoA (rxn02866; conditional)
  requires: Isovaleryl-CoA dehydrogenase (EC 1.3.99.10)
Dihydrolipoamide + Isovaleryl-CoA <=> CoA + H+ + S-(3-Methylbutanoyl)-dihydrolipoamide-E (rxn06586; conditional)
  requires: Dihydrolipoamide acyltransferase component of branched-chain alpha-keto acid dehydrogenase complex (EC 2.3.1.168)
NAD + 2-methyl-3-hydroxy-butyryl-CoA <=> NADH + H+ + 2-Methylacetoacetyl-CoA (rxn02933; conditional)
  requires: (Enoyl-CoA hydratase [isoleucine degradation] (EC 4.2.1.17) AND 3-hydroxyacyl-CoA dehydrogenase (EC 1.1.1.35)) OR 3-hydroxy-2-methylbutyryl-CoA dehydrogenase (EC 1.1.1.178) OR 3-hydroxyacyl-CoA dehydrogenase (EC 1.1.1.35)
Acetyl-CoA + Propionyl-CoA <=> CoA + 2-Methylacetoacetyl-CoA (rxn00676; conditional)
  requires: 3-ketoacyl-CoA thiolase [isoleucine degradation] (EC 2.3.1.16) OR 3-ketoacyl-CoA thiolase (EC 2.3.1.16)
2-methyl-3-hydroxy-butyryl-CoA <=> H2O + Tiglyl-CoA (rxn02934; conditional)
  requires: Enoyl-CoA hydratase (EC 4.2.1.17) OR Enoyl-CoA hydratase [isoleucine degradation] (EC 4.2.1.17)
H2O + Methacrylyl-CoA <=> (S)-3-Hydroxyisobutyryl-CoA (rxn02949; conditional)
  requires: Enoyl-CoA hydratase [valine degradation] (EC 4.2.1.17) OR Enoyl-CoA hydratase (EC 4.2.1.17)
H2O + (S)-3-Hydroxyisobutyryl-CoA => CoA + H+ + 3-Hydroxyisobutyrate (rxn03433; conditional)
  requires: 3-hydroxyisobutyryl-CoA hydrolase (EC 3.1.2.4)
Dihydrolipoamide + 2-Methylbutyryl-CoA <=> CoA + H+ + S-(2-Methylbutanoyl)-dihydrolipoamide-E (rxn06335; conditional)
  requires: Dihydrolipoamide acyltransferase component of branched-chain alpha-keto acid dehydrogenase complex (EC 2.3.1.168) OR Lipoamide acyltransferase component of branched-chain alpha-keto acid dehydrogenase complex (EC 2.3.1.-)
NAD + (S)-3-Hydroxyisobutyrate <=> NADH + H+ + (S)-Methylmalonate semialdehyde (rxn15510; gapfilling)
NAD + CoA + (S)-Methylmalonate semialdehyde => NADH + CO2 + Propionyl-CoA (rxn15094; gapfilling)
NAD + Enzyme N6-(dihydrolipoyl)lysine <=> NADH + H+ + Enzyme N6-(lipoyl)lysine (rxn15694; gapfilling)
Succinyl-CoA + Acetoacetate <=> Succinate + Acetoacetyl-CoA (rxn00290; conditional)
  requires: Succinyl-CoA:3-ketoacid-coenzyme A transferase subunit B (EC 2.8.3.5) OR (Butyrate-acetoacetate CoA-transferase subunit B (EC 2.8.3.9) AND Butyrate-acetoacetate CoA-transferase subunit A (EC 2.8.3.9)) OR Succinyl-CoA:3-ketoacid-coenzyme A transferase subunit A (EC 2.8.3.5)
H2O + Acetyl-CoA + Acetoacetyl-CoA => CoA + H+ + HMG-CoA (rxn01454; conditional)
  requires: Hydroxymethylglutaryl-CoA synthase (EC 2.3.3.10)
HMG-CoA <=> Acetyl-CoA + Acetoacetate (rxn00991; conditional)
  requires: Hydroxymethylglutaryl-CoA lyase (EC 4.1.3.4)
HMG-CoA <=> H2O + 3-Methylglutaconyl-CoA (rxn01504; conditional)
  requires: Methylglutaconyl-CoA hydratase (EC 4.2.1.18) OR methylglutaconyl-CoA hydratase (EC 4.2.1.18)
ATP + H2CO3 + Dimethylacryloyl-CoA <=> ADP + Phosphate + H+ + 3-Methylglutaconyl-CoA (rxn02889; conditional)
  requires: Methylcrotonyl-CoA carboxylase biotin-containing subunit (EC 6.4.1.4) OR (Biotin carboxylase of methylcrotonyl-CoA carboxylase (EC 6.3.4.14) AND Methylcrotonyl-CoA carboxylase carboxyl transferase subunit (EC 6.4.1.4))
L-Alanine + 3-Oxo-2-methylpropanoate <=> Pyruvate + L-3-Amino-isobutyrate (rxn02925; conditional)
  requires: Omega-amino acid--pyruvate aminotransferase (EC 2.6.1.18)
H2O2 + H+ + Methylmalonate <=> H2O + O2 + 3-Oxo-2-methylpropanoate (rxn11475; conditional)
  requires: aldehyde oxidase (EC 1.2.3.1)
H2O + NAD + (S)-Methylmalonate semialdehyde <=> NADH + 2 H+ + Methylmalonate (rxn35536; gapfilling)